# Cobalamin transport and metabolism - Homo sapiens (human)
KEGG pathway hsa04980
Organism: Homo sapiens (human) (Eukaryotes > Animals > Mammals > Primates)
Class: Organismal Systems > Digestive system

[Interactions and regulation]
  TCN1 binds Cyanocobalamin/Methylcobalamin/Cobamide coenzyme.
  ZNF76/ZNF143 binds HCFC1.
  ZNF76/ZNF143 is linked to THAP11 (relation type not given).
  HCFC1 induces expression of MMACHC.
  MMAB activates Cob(II)alamin by binding.
  Cobamide coenzyme activates MMUT.
  Cobamide coenzyme binds MMAA.
  MMAA binds MMUT.
  CBLIF binds Cyanocobalamin/Methylcobalamin/Cobamide coenzyme.
  TCN2 binds Cyanocobalamin/Methylcobalamin/Cobamide coenzyme.
  TCN2 binds CD320.
  CD320 binds TCN2.
  TCN2 dissociates from Cyanocobalamin/Methylcobalamin/Cobamide coenzyme.
  Hydroxocobalamin/Cyanocobalamin/Methylcobalamin activates MMACHC by binding.
  Cob(II)alamin binds MMADHC.
  Cob(II)alamin activates MMADHC by binding.
  MMADHC changes state to Cob(II)alamin.
  [Methionine synthase]-cob(II)alamin activates MTRR by binding.

[Genes]
  MMAA (166785): metabolism of cobalamin associated A [K07588; EC 3.6.5.-]
  MMACHC (25974): metabolism of cobalamin associated C [K14618; EC 1.16.1.6, 2.5.1.151]
  CBLIF (2694): cobalamin binding intrinsic factor [K14615]
  MMADHC (27249): metabolism of cobalamin associated D [K26006]
  HCFC1 (3054): host cell factor C1 [K14966]
  MMAB (326625): metabolism of cobalamin associated B [K00798; EC 2.5.1.17]
  MTR (4548): 5-methyltetrahydrofolate-homocysteine methyltransferase [K00548; EC 2.1.1.13]
  MTRR (4552): 5-methyltetrahydrofolate-homocysteine methyltransferase reductase [K00597; EC 1.16.1.8]
  MMUT (4594): methylmalonyl-CoA mutase [K01847; EC 5.4.99.2]
  PRDX1 (5052): peroxiredoxin 1 [K13279; EC 1.11.1.24]
  CD320 (51293): CD320 molecule [K06734]
  LMBRD1 (55788): LMBR1 domain containing 1 [K14617]
  THAP11 (57215): THAP domain containing 11 [K23211]
  ABCD4 (5826): ATP binding cassette subfamily D member 4 [K05678; EC 7.6.2.8]
  TCN1 (6947): transcobalamin 1 [K25741]
  TCN2 (6948): transcobalamin 2 [K14619]
  ZNF76 (7629): zinc finger protein 76 [K20828]
  ZNF143 (7702): zinc finger protein 143 [K20828]

[Compounds on the reference map, across all species]
L-Methionine; Succinyl-CoA; Tetrahydrofolate; L-Homocysteine; Cobamide coenzyme; 5-Methyltetrahydrofolate; Cob(II)alamin; (R)-Methylmalonyl-CoA; Cyanocobalamin; [Methionine synthase]-cob(II)alamin; [Methionine synthase]-methylcob(III)alamin; Methylcobalamin; Hydroxocobalamin; [Methionine synthase]-cob(I)alamin

[Network elements]
  Transfer of cobalamin to the portal blood (N01807): R-Cbl(lysosome) -- LMBRD1+ABCD4 -> R-Cbl(cyto) -- ABCC1 -> R-Cbl(ECM)+TCN2 -- CD320
  Intracellular processing of cobalamin (reduction) (N01808): R-cbl(III) -- MMACHC -> Cbl(II)
  Mutation-caused epigenetic silencing of MMACHC (N01809): PRDX1* =| MMACHC
  Regulation of MMACHC expression (N01810): (THAP11+HCFC1+ZNF143) => MMACHC
  Mitochondrial adenocylation of cobalamin and loading onto MMUT (N01811)
  Cobalamin loading and activation of MTR (N01812): Cbl(II) -- MMADHC -- MTR -> MTR-Cbl(II) -- MTRR -> MTR-MeCbl(III)

[Related pathways]
  Cysteine and methionine metabolism; Valine, leucine and isoleucine degradation; One carbon pool by folate; Endocytosis; Vitamin digestion and absorption

[References]
  Nijland M et al. Membrane transport of cobalamin. Vitam Horm 119:121-148 (2022) doi:10.1016/bs.vh.2022.01.008
  Hannibal L and Jacobsen DW. Intracellular processing of vitamin B(12) by MMACHC (CblC). Vitam Horm 119:275-298 (2022) doi:10.1016/bs.vh.2022.02.001
  Watkins D and Rosenblatt DS. Inherited defects of cobalamin metabolism. Vitam Horm 119:355-376 (2022) doi:10.1016/bs.vh.2022.01.010
  Kosa M et al. Vitamin B12 (Cobalamin): Its Fate from Ingestion to Metabolism with Particular Emphasis on Diagnostic Approaches of Acquired Neonatal/Infantile Deficiency  Detected by Newborn Screening. Metabolites 12:metabo12111104 (2022) doi:10.3390/metabo12111104
  Sloan JL et al. Disorders of Intracellular Cobalamin Metabolism. GeneReviews(1993)
  Gherasim C et al. Navigating the B(12) road: assimilation, delivery, and disorders of cobalamin. J Biol Chem 288:13186-93 (2013) doi:10.1074/jbc.R113.458810
